Ortholog: lia operon protein LiaI
KEGG ortholog K11619
Symbol: liaI

## Pathways
- Two-component system (map02020)

## Genes in model organisms
- Bacillus subtilis subsp. subtilis 168: liaI

## References
- Mascher T et al. Antibiotic-inducible promoter regulated by the cell envelope stress-sensing two-component system LiaRS of Bacillus subtilis. Antimicrob Agents Chemother 48:2888-96 (2004) PMID:15273097 [Bacillus]
- Hyyrylainen HL et al. Transcriptome analysis of the secretion stress response of Bacillus subtilis. Appl Microbiol Biotechnol 67:389-96 (2005) PMID:15856219 [Bacillus]
